Caption: The cellular machineries required for OM biogenesis. The Lpt pathway, together with MsbA, transports LPS from its site of synthesis to the cell surface. β-barrel proteins and lipoproteins are made initially in the cytoplasm in precursor form with a signal sequence at the amino terminus. The signal sequence directs these precursors to the Sec machinery for translocation from the cytoplasm. Chaperones like SurA deliver beta-barrel proteins to the Bam machinery for assembly in the OM. For OM lipoproteins, after the signal sequence is removed and lipids are attached to the amino-terminal cysteine residue, the Lol machinery delivers them to the OM.
Paper: The Bacterial Cell Envelope. Thomas J. Silhavy, et al. Cold Spring Harb Perspect Biol. 2010 May;2(5):a000414. PMC2857177, F2
Pathway figure: The cellular machineries required for OM biogenesis
